Kinetic measurements of one enzymatic reaction
Geobacillus kaustophilus: In linear amides (EC 3.5.1), GK0924 (Q5L1H1). Source: Evolution of enzymatic activities in the enolase superfamily: N-succinylamino acid racemase and a new pathway for the irreversible conversion of D- to L-amino acids (PMID 16584181).
  - forward direction; recombinant; pH 7.4, 25 °C; kcat/Km(N-Succinyl-L-serine) 5.9e+04 ± 1.2e+04 M^-1 s^-1, kcat 2.8 ± 0.2 s^-1, Km(N-Succinyl-L-serine) 0.05 ± 0.01 M

Reaction: H2O + N-Succinyl-L-serine <-> L-Serine + Succinate (SABIO-RK)